# DNA repair protein complementing XP-C cells homolog (gene XPC, UniProt P51612, HMDBP12803); also called Xeroderma pigmentosum group C-complementing protein homolog, p125

Organism: Mus musculus
Specific function: Involved in global genome nucleotide excision repair (GG-NER) by acting as damage sensing and DNA-binding factor component of the XPC complex. Has only a low DNA repair activity by itself which is stimulated by RAD23B and RAD23A. Has a preference to bind DNA containing a short single-stranded segment but not to damaged oligonucleotides. This feature is proposed to be related to a dynamic sensor function: XPC can rapidly screen duplex DNA for non-hydrogen-bonded bases by forming a transient nucleoprotein intermediate complex which matures into a stable recognition complex through an intrinsic single-stranded DNA-binding activity. The XPC complex is proposed to represent the first factor bound at the sites of DNA damage and together with other core recognition factors, XPA, RPA and the TFIIH complex, is part of the pre-incision (or initial recognition) complex. The XPC complex recognizes a wide spectrum of damaged DNA characterized by distortions of the DNA helix such as single-stranded loops, mismatched bubbles or single-stranded overhangs. The orientation of XPC complex binding appears to be crucial for inducing a productive NER. XPC complex is proposed to recognize and to interact with unpaired bases on the undamaged DNA strand which is followed by recruitment of the TFIIH complex and subsequent scanning for lesions in the opposite strand in a 5'-to-3' direction by the NER machinery. Cyclobutane pyrimidine dimers (CPDs) which are formed upon UV-induced DNA damage esacpe detection by the XPC complex due to a low degree of structural perurbation. Instead they are detected by the UV-DDB complex which in turn recruits and cooperates with the XPC complex in the respective DNA repair. In vitro, the XPC:RAD23B dimer is sufficient to initiate NER; it preferentially binds to cisplatin and UV-damaged double-stranded DNA and also binds to a variety of chemically and structurally diverse DNA adducts. XPC:RAD23B contacts DNA both 5' and 3' of a cisplatin lesion with a preference for the 5' side. XPC:RAD23B induces a bend in DNA upon binding. XPC:RAD23B stimulates the activity of DNA glycosylases TDG and SMUG1.In absence of DNA repair, the XPC complex also acts as a transcription coactivator: XPC interacts with the DNA-binding transcription factor E2F1 at a subset of promoters to recruit KAT2A and histone acetyltransferase complexes (HAT). KAT2A recruitment specifically promotes acetylation of histone variant H2A.Z.1/H2A.Z, but not H2A.Z.2/H2A.V, thereby promoting expression of target genes.
Domains: BHD_1 (PF10403), BHD_2 (PF10404), BHD_3 (PF10405), Rad4 (PF03835)

## Associated metabolites
Cyclobutane

## Pathways
Nucleotide excision repair (map03420)

## Gene Ontology
Biological process: intra-S DNA damage checkpoint; UV-damage excision repair; pyrimidine dimer repair by nucleotide-excision repair; nucleotide-excision repair, DNA damage recognition; mismatch repair; UV-damage excision repair, DNA incision; regulation of mitotic cell cycle phase transition; response to auditory stimulus; response to UV-B; response to DNA damage stimulus; positive regulation of transcription, DNA-dependent; regulation of gluconeogenesis; response to drug; DNA repair; nucleotide-excision repair
Cellular component: nucleus; plasma membrane; mitochondrion; nucleolus; intracellular membrane-bounded organelle; cytoplasm; nucleoplasm; cytosol; XPC complex; site of DNA damage; nucleotide-excision repair complex; nucleotide-excision repair factor 2 complex
Molecular function: damaged DNA binding; single-stranded DNA binding; protein-containing complex binding; transcription coactivator activity

## References
PMID 16141072, PMID 21183079, PMID 17242355, PMID 19144319, PMID 8604333, PMID 7675084